# GloR regulon

Organism: Thermotoga lettingae TMO
Source: RegPrecise 3
Regulator type: Transcription factor
Regulation mode: repressor
Size: 1 genes in 1 operons
Method: comparative genomics reconstruction; positions are relative to the first gene's start codon

Regulated operons:
Operon fucI
  Site: ATCGCAAACGAATGCGTT at -44 (score 5.6)
  fucI (Tlet_0019): Putative L-fucose isomerase

Biological process: Fucose-glucose oligosaccharide utilization
Regulator family: LacI
Regulator locus tag: Tlet_0017
Regulog: GloR - Thermotogales
